# MTHFS
Organism: Homo sapiens
Identifier: P49914
Protein name: 5-formyltetrahydrofolate cyclo-ligase

Regulation collected from pathway and interaction resources:
- Binding partners, no direction known: TSC22D4 [HPRD, SPIKE; PMID 16189514, 16713569]

Intercellular roles and location: intracellular